PLGLB1 (Homo sapiens): relations recorded in Comparative Toxicogenomics Database

PLGLB1 is affected by Mercury [PMID 16823088]; Silver [PMID 26014281]; aflatoxin B1 [PMID 22100608, 27153756]; benzo[a]pyrene [PMID 32234424]; bis(2-ethylhexyl) phthalate [PMID 31163220]; cadmium atom [PMID 24376830, 35301059]; copper(II) sulfate [PMID 19549813]; ethyl methanesulfonate [PMID 23649840]; methyl methanesulfonate [PMID 23649840]; paracetamol [PMID 29067470]; silicon dioxide [PMID 23806026, 25895662]; trichostatin A [PMID 24935251]; urethane [PMID 28818685]; valproic acid [PMID 24935251, 29154799].